Pathway figure: A proposed RS biosynthetic pathway in the plastid
Paper: Critical roles of soluble starch synthase SSIIIa and granule-bound starch synthase Waxy in synthesizing resistant starch in rice. Hongju Zhou, et al. Proc Natl Acad Sci U S A. 2016 Nov 8;113(45):12844-12849. PMC5111662, F6

Caption: A proposed RS biosynthetic pathway in the plastid. Biosynthesis of ADPGlc is brought about primarily by cytosolic AGPase, and ADPGlc is then imported into the plastid for starch biosynthesis. Several amyloplast enzymes exist in a large protein complex, which includes AGPase, PPDK, SSIIa, SSIIIa, SBEIIa, and SBEIIb, and this complex is thought to provide a means to control the partitioning of carbon between starch and lipids. The amyloplast contains a high level of pyrophosphatase, which keeps the concentration of PPi in the stroma very low. The presence of PPDK in a complex with AGPase may enable PPi to be channeled directly to AGPase for the conversion of ADPGlc to G-1-P and subsequently to lipid. The sequestering of PPDK in a protein complex may also prevent a futile cycle operating between PPDK and pyruvate kinase (PK). The starch biosynthetic enzymes in the complex are proposed to inhibit the activity of PPDK and AGPase (red dotted bar). In the absence of a functional SSIIIa protein, the complex is disrupted, and the influence on PPDK and AGPase is reduced, such that more carbon is directed from ADPGlc to Glc-1-P and into lipid. At the same time, the absence of SSIIIa means that relatively more ADPGlc can also be consumed by the Wx protein in the biosynthesis of amylose. This process leads to an increase in amount of amylose–lipid complex and hence RS 5. Dashed arrows indicate multiple steps. AGPase, ADP glucose pyrophosphorylase; ISA, isoamylase; PEP; phosphoenolpyruvate; PUL, pullulanase.
